Organism: Homo sapiens

Regulation collected from pathway and interaction resources:
IGF2 (Insulin-like growth factor 2) activates [this gene product] [CellChatDB, CellPhoneDB, CellTalkDB, DIP, DLRP, DOMINO, EMBRACE, Fantom5, HINT, HPMR, HPRD, ICELLNET, Lit-BM-17, Ramilowski2015, SIGNOR, SPIKE, UniProt, Wang, connectomeDB2020, iTALK; PMID 2964083, 7797478, 9722981, 14604834, 11502794, 17850746, 18046459, 23197533, 2852162, 11867533, 20980691]
CSNK2A1 (Casein kinase II subunit alpha) acts on [this gene product] [HPRD, PhosphoNetworks, PhosphoSite, SIGNOR, iPTMnet, phosphoELM; PMID 17081983, 8318012]
GZMB (Granzyme B) activates [this gene product] [CellTalkDB, Fantom5, HPMR, HPRD, ICELLNET, Ramilowski2015, SIGNOR, STRING, Wang, connectomeDB2020, iTALK; PMID 1108163511081630, 11081635]
PLIN3 (Perilipin-3) activates [this gene product] [BioGRID, HINT, HPRD, Lit-BM-17, SIGNOR; PMID 10908666, 9590177]
SNX5 (Sorting nexin-5) inhibits [this gene product] [HINT, SIGNOR; PMID 37322239, 32150533]
CCN2 (CCN family member 2) acts on [this gene product] [Baccin2019, connectomeDB2020; PMID 22511630]
GCC2 (GRIP and coiled-coil domain-containing protein 2) activates [this gene product] [SIGNOR; PMID 18195106]
IGF1 (Insulin-like growth factor 1) acts on [this gene product] [CellTalkDB, Kirouac2010, UniProt; PMID 32196115]
PLAU (Urokinase-type plasminogen activator) acts on [this gene product] [CellTalkDB, Cellinker, EMBRACE, Fantom5, HPRD, Ramilowski2015, connectomeDB2020, iTALK; PMID 9566979]
PRKACA (cAMP-dependent protein kinase catalytic subunit alpha) acts on [this gene product] [SIGNOR, iPTMnet; PMID 8318012]
RABEPK (Rab9 effector protein with kelch motifs) activates [this gene product] [SIGNOR; PMID 9230071]
SNX6 (Sorting nexin-6) inhibits [this gene product] [SIGNOR; PMID 32150533]
STX10+STX16+VAMP3+VTI1A complex activates [this gene product] [SIGNOR; PMID 18195106]
Signalling regulators without a cited paper, each acts on [this gene product]: PLG [CellTalkDB]
AR (Androgen receptor) regulates transcription of [this gene product] [HTRIdb; PMID 20610535]
FOXP3 (Forkhead box protein P3) regulates transcription of [this gene product] [HTRIdb; PMID 20554955]
USF1 (Upstream stimulatory factor 1) induces transcription of [this gene product] [ENCODE-proximal, ExTRI, HOCOMOCO, NTNU.Curated, ReMap, RegNetwork, TRED, DoRothEA confidence B; PMID 12857727]
USF2 (Upstream stimulatory factor 2) induces transcription of [this gene product] [ExTRI, HOCOMOCO, JASPAR, ReMap, RegNetwork, TRED, TRRUST, DoRothEA confidence A; PMID 12857727]
hsa-miR-211 targets the mRNA of [this gene product] [miRTarBase; PMID 24039954]
hsa-miR-657 targets the mRNA of [this gene product] [miRecords; PMID 18602895]
Phosphorylation at Ser2347 by PRKACA [SIGNOR; PMID 8318012]
Phosphorylation at Ser2409 by CSNK2A1 [HPRD, KEA, PhosphoNetworks, PhosphoSite, SIGNOR, phosphoELM; PMID 17081983, 8318012]
Phosphorylation at Ser2484 by CSNK2A1 [HPRD, KEA, PhosphoNetworks, PhosphoSite, SIGNOR, phosphoELM; PMID 17081983, 8318012]
Binding partners, no direction known: CREG1 [BioGRID, HINT, HPRD; PMID 12934103, 33961781]; GGA1 [DOMINO, HINT, HPRD, IntAct, Lit-BM-17, SPIKE; PMID 11387475, 11390366, 11859375, 11859376, 15117318, 20676133, 37219487, 12060753, 14567678]; GGA2 [DOMINO, HINT, HPRD, Lit-BM-17, SPIKE; PMID 11387475, 11390366, 11387476, 11859375, 29358589, 14567678]; GGA3 [DOMINO, HINT, HPRD, IntAct, Lit-BM-17, SPIKE; PMID 11387475, 16977309, 11859375, 12032548, 16135791, 37100772, 11390366, 12060753, 14567678]; [this gene product] [HINT, HPRD; PMID 11387476, 12499540, 18046459, 22681933, 32877646]; PACS1 [HPRD, SPIKE; PMID 11331585, 9695949, 16977309]

Intercellular roles and location: adhesion, cell adhesion, cell surface, extracellular, intracellular, ligand regulator, plasma membrane, plasma membrane transmembrane, receptor, transmembrane, transmembrane predicted
SignaLink pathways: Receptor tyrosine kinase

Target: IGF2R
Identifier: P11717
Protein name: Cation-independent mannose-6-phosphate receptor